Oncogenic roles of KRAS and BRAF mutations in CRC development, malignant transformation, and metastasis
The interplay between driver mutation and oxidative stress in colorectal cancer: from pathogenesis to therapeutics. Qi Huang, et al. J Transl Med. 2025;23(NA). PMC12150591, F4

Oncogenic roles of KRAS and BRAF mutations in CRC development, malignant transformation, and metastasis. KRAS mutation activates downstream signaling pathways such as the MAPK/ERK and PI3 K/AKT pathways, leading to increased cell proliferation, survival, and transformation of normal colorectal epithelial cells into cancerous cells. The mutation also affects cellular metabolism and promotes an altered redox state, contributing to malignant progression. BRAF mutation is particularly important in CRC metastasis, particularly in cells with high levels of glutathione (GSH), cells with elevated GSH levels exhibit enhanced resistance to oxidative damage, facilitating the metastatic potential of BRAF V600E-mutant CRC cells. This figure was created specifically for this article with BioRender

Automatic matches of the figure's words to Homo sapiens gene names (unchecked): PDPK1, NOX1, BRAF, GCLC
